miR-22 targets YWHAZ to inhibit metastasis of hepatocellular carcinoma and its down-regulation predicts a poor survival
miR-22 targets YWHAZ to inhibit metastasis of hepatocellular carcinoma and its down-regulation predicts a poor survival. Ming Chen, et al. Oncotarget. 2016 Dec 6;7(49):80751-80764. PMC5348352, F5

miR-22 directly targets 3′-UTR of YWHAZ mRNA to inhibit YWHAZ expression. YWHAZ forms a regulatory loop in PI3K/AKT pathway and modulates signaling kinetics. YWHAZ enhances AKT phosphorylation in cancer cells via binding the p85 regulatory subunit of PI3K. And then phosphorylated AKT inhibits the activity of FOXO3a by promoting its phosphorylation and binding to YWHAZ, which mediates the nuclear exportation of phosphorylated FOXO3a. As a tumor-suppressive transcription factor, FOXO3a reverses the invasive phenotype of HCC cells, including down-regulation of N-cadherin, MMP2 and MMP9 expression, up-regulation of E-cadherin expression. Thus, miR-22 exhibits tumor-suppressive effects in HCC cells by regulating YWHAZ/FOXO3a signaling. The question mark means unsolved problems in this study.

Possible Homo sapiens genes, matched automatically to the figure's text: NDUFA13, PTEN, YWHAZ, CDH2, MMP9, CDH1
